MNXR194278: [histone H3]-lysine(27) N-dimethyltransferase

Reaction: N(6),N(6)-dimethyl-L-lysyl(27)-[histone H3] + 2 S-adenosyl-L-homocysteine = L-lysyl(27)-[histone H3] + 2 S-adenosyl-L-methionine
Not balanced or not checked.
EC numbers: 2.1.1.371 ([histone H3]-lysine(27) N-dimethyltransferase)

The same reaction in each source database:
- Rhea 64452: L-lysyl(27)-[histone H3] + 2 S-adenosyl-L-methionine = N(6),N(6)-dimethyl-L-lysyl(27)-[histone H3] + 2 S-adenosyl-L-homocysteine + 2 H(+)
